EC 1.14.14.171: beta-amyrin 16alpha-hydroxylase (BRENDA)
Reaction: beta-amyrin + [reduced NADPH-hemoprotein reductase] + O2 = 16alpha-hydroxy-beta-amyrin + [oxidized NADPH-hemoprotein reductase] + H2O
Class: Oxidoreductases > Acting on paired donors, with incorporation or reduction of molecular oxygen > With reduced flavin or flavoprotein as one donor, and incorporation of one atom of oxygen into the other donor
Synonyms: C-16alpha hydroxylase, CYP716Y1, CYP87D16

Protein in Maesa lanceolata: CYP87D16 (A0A0B4KZX8) [Moses 2015]
Natural substrates and products in Maesa lanceolata: beta-amyrin + [reduced NADPH-hemoprotein reductase] + O2 -> 16alpha-hydroxy-beta-amyrin + [oxidized NADPH-hemoprotein reductase] + H2O [Moses 2015]
Function in Maesa lanceolata: metabolism (the enzyme is involved in maesasaponin biosynthesis) [Moses 2015]
Source tissue in Maesa lanceolata: shoot [Moses 2015]
Cloning in Maesa lanceolata: expressed in Saccharomyces cerevisiae strain TM21 [Moses 2015]
Names used in Maesa lanceolata: C-16alpha hydroxylase [Moses 2015]; CYP87D16 [Moses 2015]

Protein in Bupleurum falcatum: studied in [Moses 2014]
Natural substrates and products in Bupleurum falcatum: beta-amyrin + [reduced NADPH-hemoprotein reductase] + O2 -> 16alpha-hydroxy-beta-amyrin + [oxidized NADPH-hemoprotein reductase] + H2O [Moses 2014]
Substrates and products in Bupleurum falcatum: no activity with lupeol [Moses 2014]
Source tissue in Bupleurum falcatum: root [Moses 2014]
Cloning in Bupleurum falcatum: expressed in Saccharomyces cerevisiae strain TM48 [Moses 2014]
Names used in Bupleurum falcatum: C-16alpha hydroxylase [Moses 2014]; CYP716Y1 [Moses 2014]

References:
[Moses 2015] Moses, T.; Pollier, J.; Faizal, A.; Apers, S.; Pieters, L.; Thevelein, J.M.; Geelen, D.; Goossens, A. Unraveling the triterpenoid saponin biosynthesis of the African shrub Maesa lanceolata (2015), Mol. Plant, 8, 122-135 .
[Moses 2014] Moses, T.; Pollier, J.; Almagro, L.; Buyst, D.; Van Montagu, M.; Pedre๑o, M.; Martins, J.; Thevelein, J.; Goossens, A. Combinatorial biosynthesis of sapogenins and saponins in Saccharomyces cerevisiae using a C-16alpha hydroxylase from Bupleurum falcatum (2014), Proc. Natl. Acad. Sci. USA, 111, 1634-1639 .